Schematic chart for molecular mechanisms of metabolic dysregulation in DCM
Molecular mechanisms of metabolic dysregulation in diabetic cardiomyopathy. Yue Zeng, et al. Front Cardiovasc Med. 2024;11(NA). PMC11003275, F1

The schematic chart for molecular mechanisms of metabolic dysregulation in DCM. Hyperglycemia and dyslipidemia induce cardiometabolic disorders in diabetes. Both CD36 expression and fatty acid (FA) uptake are increased in diabetic hearts. Activated MAPK signaling pathway induces toxic lipid intermediate accumulation. Increased expression of PGC-1β and MG53, and up-regulation of PPARα and its target genes promote FA oxidation, which further leads to abnormal cardiometabolism and cardiac dysfunction. Decreased glucose and lactate uptake, activation of the polyol pathway, and enhanced fructose metabolism lead to increased production of AGEs and UDP-GlcNAc, which induce inflammation and cardiac dysfunction. Additionally, increased level of amino acids and KBs may also be risk factors for cardiometabolic disorders in diabetes

Text mining of the figure suggests these Homo sapiens genes: CD36, FAS, CPT2
